Calcium
Organism: Homo sapiens

Receptors in cell-cell communication lists:
1. CASR (Extracellular calcium-sensing receptor): listed by MEBOCOST, MetaLinksDB; metabolite receptor; metabolite binding; score 929; metabolite activation
2. RYR1 (Ryanodine receptor 1): listed by MEBOCOST, MetaLinksDB; metabolite receptor; metabolite activation; score 932; score 935
3. RYR2 (Ryanodine receptor 2): listed by MEBOCOST, MetaLinksDB; metabolite receptor; metabolite activation; score 930
4. TRPC5 (Short transient receptor potential channel 5): listed by MEBOCOST, MetaLinksDB; metabolite receptor; channel; metabolite inhibition; score 939
5. ANO1 (Anoctamin-1): listed by MEBOCOST; metabolite channel
6. ATP2A1 (Sarcoplasmic/endoplasmic reticulum calcium ATPase 1): listed by MetaLinksDB; metabolite activation; score 987
7. ATP2A2 (Sarcoplasmic/endoplasmic reticulum calcium ATPase 2): listed by MetaLinksDB; metabolite activation; score 975
8. ATP2A3 (Sarcoplasmic/endoplasmic reticulum calcium ATPase 3): listed by MetaLinksDB; metabolite activation; score 972
9. AXL (Tyrosine-protein kinase receptor UFO): listed by MetaLinksDB; metabolite binding; score 800
10. CNGA1 (Cyclic nucleotide-gated channel alpha-1): listed by MetaLinksDB; metabolite activation; score 968
11. CNGB1 (Cyclic nucleotide-gated channel beta-1): listed by MetaLinksDB; metabolite activation; score 900
12. DDR1 (Epithelial discoidin domain-containing receptor 1): listed by MetaLinksDB; metabolite binding; score 800
13. DHX58 (ATP-dependent RNA helicase DHX58): listed by MetaLinksDB; metabolite binding; score 297
14. DRD2 (Dopamine receptor D2): listed by MetaLinksDB; metabolite activation; score 900
15. EPHA3 (Ephrin type-A receptor 3): listed by MetaLinksDB; metabolite binding; score 800
16. ESR1 (Estrogen receptor): listed by MetaLinksDB; metabolite binding; score 816
17. ESRRG (Estrogen-related receptor gamma): listed by MetaLinksDB; metabolite binding; score 800
18. F2R (Proteinase-activated receptor 1): listed by MetaLinksDB; metabolite binding; score 908
19. F2RL1 (Proteinase-activated receptor 2): listed by MetaLinksDB; metabolite binding; score 900
20. F2RL2 (Proteinase-activated receptor 3): listed by MetaLinksDB; metabolite binding; score 900
21. F2RL3 (Proteinase-activated receptor 4): listed by MetaLinksDB; metabolite binding; score 900
22. FCER2 (Low affinity immunoglobulin epsilon Fc receptor): listed by MetaLinksDB; metabolite binding; score 800
23. FXYD2 (Sodium/potassium-transporting ATPase subunit gamma): listed by MetaLinksDB; metabolite inhibition; score 746
24. GJA1 (Gap junction alpha-1 protein): listed by MEBOCOST; metabolite channel
25. GJA10 (Gap junction alpha-10 protein): listed by MEBOCOST; metabolite channel
26. GJA3 (Gap junction alpha-3 protein): listed by MEBOCOST; metabolite channel
27. GJA4 (Gap junction alpha-4 protein): listed by MEBOCOST; metabolite channel
28. GJA5 (Gap junction alpha-5 protein): listed by MEBOCOST; metabolite channel
29. GJA8 (Gap junction alpha-8 protein): listed by MEBOCOST; metabolite channel
30. GJA9 (Gap junction alpha-9 protein): listed by MEBOCOST; metabolite channel
31. GJB1 (Gap junction beta-1 protein): listed by MEBOCOST; metabolite channel
32. GJB2 (Gap junction beta-2 protein): listed by MEBOCOST; metabolite channel
33. GJB3 (Gap junction beta-3 protein): listed by MEBOCOST; metabolite channel
34. GJB4 (Gap junction beta-4 protein): listed by MEBOCOST; metabolite channel
35. GJB5 (Gap junction beta-5 protein): listed by MEBOCOST; metabolite channel
36. GJB6 (Gap junction beta-6 protein): listed by MEBOCOST; metabolite channel
37. GJB7 (Gap junction beta-7 protein): listed by MEBOCOST; metabolite channel
38. GJC1 (Gap junction gamma-1 protein): listed by MEBOCOST; metabolite channel
39. GJC2 (Gap junction gamma-2 protein): listed by MEBOCOST; metabolite channel
40. GJC3 (Gap junction gamma-3 protein): listed by MEBOCOST; metabolite channel
41. GJD2 (Gap junction delta-2 protein): listed by MEBOCOST; metabolite channel
42. GJD3 (Gap junction delta-3 protein): listed by MEBOCOST; metabolite channel
43. GJD4 (Gap junction delta-4 protein): listed by MEBOCOST; metabolite channel
44. GJE1 (Gap junction epsilon-1 protein): listed by MEBOCOST; metabolite channel
45. GPR149 (Probable G protein-coupled receptor 149): listed by MetaLinksDB; metabolite binding; score 498
46. GPRC6A (G protein-coupled receptor family C group 6 member A): listed by MetaLinksDB; metabolite binding; score 900
47. GRIA2 (Glutamate receptor 2): listed by MetaLinksDB; metabolite activation; score 966
48. GRIN1 (Glutamate receptor ionotropic, NMDA 1): listed by MetaLinksDB; metabolite activation; score 907
49. GRIN2A (Glutamate receptor ionotropic, NMDA 2A): listed by MetaLinksDB; metabolite activation; score 924
50. GRIN2C (Glutamate receptor ionotropic, NMDA 2C): listed by MetaLinksDB; metabolite activation; score 910
51. GRIN2D (Glutamate receptor ionotropic, NMDA 2D): listed by MetaLinksDB; metabolite activation; score 910
52. GUCY1A1 (Guanylate cyclase soluble subunit alpha-1): listed by MetaLinksDB; metabolite binding; score 450
53. GUCY1A2 (Guanylate cyclase soluble subunit alpha-2): listed by MetaLinksDB; metabolite binding; score 450
54. GUCY1B1 (Guanylate cyclase soluble subunit beta-1): listed by MetaLinksDB; metabolite binding; score 450
55. GUCY2C (Guanylyl cyclase C): listed by MetaLinksDB; metabolite binding; score 552
56. GUCY2D (Retinal guanylyl cyclase 1): listed by MetaLinksDB; metabolite binding; score 954
57. GUCY2F (Retinal guanylyl cyclase 2): listed by MetaLinksDB; metabolite binding; score 953
58. HCAR3 (Hydroxycarboxylic acid receptor 3): listed by MetaLinksDB; metabolite activation; score 900
59. HRH1 (Histamine H1 receptor): listed by MetaLinksDB; metabolite activation; score 900
60. HTR1A (5-hydroxytryptamine receptor 1A): listed by MetaLinksDB; metabolite activation; score 900
61. HTR3A (5-hydroxytryptamine receptor 3A): listed by MEBOCOST; metabolite receptor
62. IL13RA2 (Interleukin-13 receptor subunit alpha-2): listed by MetaLinksDB; metabolite binding; score 800
63. IL17RA (Interleukin-17 receptor A): listed by MetaLinksDB; metabolite binding; score 800
64. INSR (Insulin receptor): listed by MetaLinksDB; metabolite binding; score 800
65. ITGA1 (Integrin alpha-1): listed by MetaLinksDB; metabolite binding; score 900
66. ITGA2B (Integrin alpha-IIb): listed by MetaLinksDB; metabolite binding; score 984; score 983
67. ITGA4 (Integrin alpha-4): listed by MetaLinksDB; metabolite binding; score 800
68. ITGA5 (Integrin alpha-5): listed by MetaLinksDB; metabolite binding; score 800
69. ITGAM (Integrin alpha-M): listed by MetaLinksDB; metabolite binding; score 815
70. ITGAV (Integrin alpha-V): listed by MetaLinksDB; metabolite binding; score 800
71. ITGAX (Integrin alpha-X): listed by MetaLinksDB; metabolite binding; score 800
72. ITGB1 (Integrin beta-1): listed by MetaLinksDB; metabolite binding; score 814; score 834
73. ITGB2 (Integrin beta-2): listed by MetaLinksDB; metabolite binding; score 815
74. ITGB5 (Integrin beta-5): listed by MetaLinksDB; metabolite binding; score 900
75. ITGB7 (Integrin beta-7): listed by MetaLinksDB; metabolite binding; score 800
76. ITPR1 (Inositol 1,4,5-trisphosphate-gated calcium channel ITPR1): listed by MEBOCOST; metabolite receptor
77. ITPR2 (Inositol 1,4,5-trisphosphate-gated calcium channel ITPR2): listed by MEBOCOST; metabolite receptor
78. ITPR3 (Inositol 1,4,5-trisphosphate-gated calcium channel ITPR3): listed by MEBOCOST; metabolite receptor
79. KCNN1 (Small conductance calcium-activated potassium channel protein 1): listed by MEBOCOST; metabolite channel
80. KCNN2 (Small conductance calcium-activated potassium channel protein 2): listed by MEBOCOST; metabolite channel
81. KCNN3 (Small conductance calcium-activated potassium channel protein 3): listed by MetaLinksDB; metabolite activation; score 902
82. KCNQ2 (Potassium voltage-gated channel subfamily KQT member 2): listed by MetaLinksDB; metabolite activation; score 932
83. KCNQ3 (Potassium voltage-gated channel subfamily KQT member 3): listed by MetaLinksDB; metabolite activation; score 932
84. KCNQ4 (Potassium voltage-gated channel subfamily KQT member 4): listed by MetaLinksDB; metabolite activation; score 986
85. KCNQ5 (Potassium voltage-gated channel subfamily KQT member 5): listed by MetaLinksDB; metabolite activation; score 932
86. KDR (Vascular endothelial growth factor receptor 2): listed by MetaLinksDB; metabolite binding; score 821; score 820
87. MERTK (Tyrosine-protein kinase Mer): listed by MetaLinksDB; metabolite binding; score 800
88. NPR1 (Atrial natriuretic peptide receptor 1): listed by MetaLinksDB; metabolite binding; score 492; score 529
89. NPR2 (Atrial natriuretic peptide receptor 2): listed by MetaLinksDB; metabolite binding; score 552
90. NPR3 (Atrial natriuretic peptide receptor 3): listed by MetaLinksDB; metabolite binding; score 524; score 518
91. NR1H2 (Oxysterols receptor LXR-beta): listed by MetaLinksDB; metabolite binding; score 800
92. PPARD (Peroxisome proliferator-activated receptor delta): listed by MetaLinksDB; metabolite binding; score 800; score 818
93. PTPRN (Receptor-type tyrosine-protein phosphatase-like N): listed by MetaLinksDB; metabolite binding; score 800
94. RHO (Rhodopsin): listed by MetaLinksDB; metabolite inhibition; score 927; score 926; metabolite activation
95. RIGI (Antiviral innate immune response receptor RIG-I): listed by MetaLinksDB; metabolite binding; score 297
96. RXFP2 (Relaxin receptor 2): listed by MetaLinksDB; metabolite binding; score 800
97. RYR3 (Ryanodine receptor 3): listed by MEBOCOST; metabolite receptor
98. TEK (Angiopoietin-1 receptor): listed by MetaLinksDB; metabolite binding; score 800
99. TNFRSF10B (Tumor necrosis factor receptor superfamily member 10B): listed by MetaLinksDB; metabolite binding; score 800
100. TRPC3 (Short transient receptor potential channel 3): listed by MetaLinksDB; metabolite inhibition; score 933; score 932
101. TRPC6 (Short transient receptor potential channel 6): listed by MetaLinksDB; metabolite inhibition; score 934
102. TRPM2 (Transient receptor potential cation channel subfamily M member 2): listed by MEBOCOST; metabolite receptor
103. TRPM4 (Transient receptor potential cation channel subfamily M member 4): listed by MEBOCOST; metabolite receptor; channel
104. TRPM6 (Transient receptor potential cation channel subfamily M member 6): listed by MEBOCOST; metabolite receptor; channel
105. TRPV4 (Transient receptor potential cation channel subfamily V member 4): listed by MetaLinksDB; metabolite inhibition; score 967